Pathway figure: Epigenetic regulation of nitric oxide synthase 2, inducible (Nos2) by NLRC4 inflammasomes involves PARP1 cleavage
Paper: Epigenetic regulation of nitric oxide synthase 2, inducible (Nos2) by NLRC4 inflammasomes involves PARP1 cleavage. Carina de Lima Buzzo, et al. Sci Rep. 2017;7:41686. PMC5288713, F6
Automatic matches of the figure's words to Homo sapiens gene names (unchecked): IL16, CASP1, NLRC4, NOS2

Caption: Cytosolic flagellin induces NAIP5/NLRC4-caspase-1 pathway, and in parallel, activates NF-κB transcription factor by an unknown mechanism. Inflammasome activation leads to the cleavage of PARP1, which, in its turn, is likely released from the chromatin, resulting in chromatin decondensation and consequently NF-κB-dependent Nos2 gene transcription. The product of NOS2 expression (nitric oxide) is involved in the control of intracellular replication of pathogens in macrophages.
